Kinetic measurements of one enzymatic reaction
Escherichia coli: 2-hydroxy-3-oxopropionate reductase (EC 1.1.1.60), garR (P0ABQ2). Source: Evolution of enzymatic activities in the enolase superfamily: characterization of the (D)-glucarate/galactarate catabolic pathway in Escherichia coli (PMID 9772162).
  - reverse direction; recombinant; pH 7.5, 22 °C; kcat 23 ± 4 s^-1, concentration(NADH) 0.0001 M
Escherichia coli: 2-hydroxy-3-oxopropionate reductase (EC 1.1.1.60), glxR (P77161). Source: Novel beta -hydroxyacid dehydrogenases in Escherichia coli and Haemophilus influenzae (PMID 10978349).
  - forward direction; recombinant; 30 °C; Vmax 0.0001933 ± 2.167e-05 mol s^-1 g^-1, concentration(D-Glycerate) 0.05 M, concentration(unknown compound) 0.001 to 0.01 mg/ml, concentration(NAD+) 0.0001 M, Km(NAD+) 2.85e-05 M, Km(D-Glycerate) 0.000278 ± 1.7e-05 M
Haemophilus influenzae: 2-hydroxy-3-oxopropionate reductase (EC 1.1.1.60), ltnD (P44979). Source: Novel beta -hydroxyacid dehydrogenases in Escherichia coli and Haemophilus influenzae (PMID 10978349).
  - forward direction; recombinant; 30 °C; concentration(NAD+) 0.0001 M, Km(D-Glycerate) 0.0037 ± 0.0002 M, concentration(unknown compound) 0.001 to 0.01 mg/ml, Vmax 6.833e-05 ± 8.333e-06 mol s^-1 g^-1

Reaction: NAD+ + D-Glycerate <-> NADH + H+ + 2-Hydroxy-3-oxopropanoate (SABIO-RK)